CDC14, phosphoprotein phosphatase CDC14 (Saccharomyces cerevisiae S288c)
============================================================

Lipid-related gene in the LIPID MAPS Proteome Database (LMP007249). Gene ID 850585. UniProt Q00684.

Synonyms: OAF3
EC Number: 3.1.3.48;
Biophysicochemical Properties: Kinetic parameters: KM=4 mM for p-nitrophenyl phosphate {ECO:0000269 PubMed:9295359}; pH dependence: Optimum pH is 6.9. {ECO:0000269 PubMed:9295359};
Biophysicochemical Properties: Kinetic parameters: KM=4 mM for p-nitrophenyl phosphate ; pH dependence: Optimum pH is 6.9. ;
Catalytic Activity: Protein tyrosine phosphate + H(2)O = protein tyrosine + phosphate. {ECO:0000255 PROSITE-ProRule:PRU10044, ECO:0000269 PubMed:15128740, ECO:0000269 PubMed:9295359}.
Function: Protein phosphatase which antagonizes mitotic cyclin- dependent kinase CDC28, the inactivation of which is essential for exit from mitosis. To access its substrates, is released from nucleolar sequestration during mitosis. Plays an essential in coordinating the nuclear division cycle with cytokinesis through the cytokinesis checkpoint. Involved in chromosome segregation, where it is required for meiosis I spindle dissambly as well as for establishing two consecutive chromosome segregation phases. Allows damaged actomyosin rings to be maintained to facilitate completion of cell division in response to minor perturbation of the cell division machinery. Inhibits transcription of ribosomal genes (rDNA) during anaphase and controls segregation of nucleolus by facilitating condensin targeting to rDNA chromatin in anaphase. Dephosphorylates SIC1, a CDC28 inhibitor, and SWI5, a transcription factor for SIC1, and induces degradation of mitotic cyclins, likely by dephosphorylating the activator of mitotic cyclin degradation, CDH1. Dephosphorylates the microtubule bundling factor ASE1 which is required to define a centered and focused mitotic spindle midzone that can drive continuous spindle elongation. Dephosphorylates the anaphase-promoting complex inhibitor ACM1, leading to its degradation. Facilitates INN1-CYK3 complex formation which promotes cytokinesis through the dephosphosprylation of CDC28-phosphosphorylated INN1. Reverts also the inhibitory CDC28 phosphorylation of CHS2 for endoplasmic reticulum export, ensuring that septum formation is contingent upon chromosome separation and exit from mitosis. Additional substrates for CDC14 are the formins BNI1 and BNR1, as well as CDC6, DBP2, DSN1, INCENP, KAR9, MCM3, ORC2, ORC6, SLD2, and SWI6. Activity is inhibited by interaction with NET1 which sequesters it to the nucleolus. {ECO:0000269 PubMed:11511359, ECO:0000269 PubMed:12737806, ECO:0000269 PubMed:14993267, ECO:0000269 PubMed:15004526, ECO:0000269 PubMed:15137939, ECO:0000269 PubMed:15190202, ECO:0000269 PubMed:15917648, ECO:0000269 PubMed:17116692, ECO:0000269 PubMed:18235228, ECO:0000269 PubMed:18287090, ECO:0000269 PubMed:18595708, ECO:0000269 PubMed:19158678, ECO:0000269 PubMed:19339280, ECO:0000269 PubMed:20619650, ECO:0000269 PubMed:20660629, ECO:0000269 PubMed:20923974, ECO:0000269 PubMed:20980394, ECO:0000269 PubMed:21127052, ECO:0000269 PubMed:21690308, ECO:0000269 PubMed:21784165, ECO:0000269 PubMed:22072794, ECO:0000269 PubMed:22078879, ECO:0000269 PubMed:22117071, ECO:0000269 PubMed:22363215, ECO:0000269 PubMed:22454527, ECO:0000269 PubMed:22872148, ECO:0000269 PubMed:7021319, ECO:0000269 PubMed:8668128, ECO:0000269 PubMed:9295359, ECO:0000269 PubMed:9885559}.
Similarity: Belongs to the protein-tyrosine phosphatase family. Non-receptor class CDC14 subfamily
Similarity: Belongs to the protein-tyrosine phosphatase family. Non-receptor class CDC14 subfamily. {ECO:0000305}.
Subcellular Location: Nucleus, nucleolus. Cytoplasm. Bud neck. Note=Sequestered in the nucleolus for most of the cell cycle by the nucleolar proteins NET1 and TOF2, and is released into the nucleus and cytoplasm during anaphase. CDC55 maintains CDC14 sequestration in the nucleolus during early meiosis, which is essential for the assembly of the meiosis I spindle. In anaphase, the CDC14 early anaphase release (FEAR) network (including CDC5, ESP1, and SLK19), and the mitotic exit network (including the DBF2-MOB1 complex) coordinately trigger the release of CDC14 from the nucleolus.
Subunit: Component of the RENT (regulator of nucleolar silencing and telophase) complex which is composed of at least NET1, CDC14 and SIR2. Interacts with CDC5, CRM1, SIC1, TOF2 and UTP7. {ECO:0000269 PubMed:11511359, ECO:0000269 PubMed:15917648, ECO:0000269 PubMed:18595708, ECO:0000269 PubMed:18794331, ECO:0000269 PubMed:18927509, ECO:0000269 PubMed:21127052, ECO:0000269 PubMed:9885559}.
KEGG pathways: Cell cycle - yeast; Meiosis - yeast
Reactome pathways: APC/C-mediated degradation of cell cycle proteins; Cell Cycle; Cell Cycle, Mitotic; Conversion from APC/C:Cdc20 to APC/C:Cdh1 in late anaphase; Regulation of mitotic cell cycle
GO function: phosphoprotein phosphatase activity (IDA); protein tyrosine phosphatase activity (IEA); protein tyrosine/serine/threonine phosphatase activity (IEA)
GO process: chromosome separation (IMP); meiotic nuclear division (IEA); meiotic spindle disassembly (IMP); mitotic cell cycle (IMP); mitotic nuclear division (IEA); protein dephosphorylation (IDA); regulation of exit from mitosis (IGI)
GO component: cytoplasm (IEA); nucleolus (IDA); RENT complex (IDA); spindle pole body (IDA)
Domains: CDC14; DSPn; Dual specificity phosphatase, catalytic domain; Dual specificity phosphatase, subgroup, catalytic domain; Protein-tyrosine phosphatase, active site; Protein-tyrosine phosphatase-like; Protein-tyrosine/Dual specificity phosphatase